16 alpha,17-epoxyprogesterone
Homo sapiens, Comparative Toxicogenomics Database, MeSH C028108

Interactions in context:
- 16 alpha,17-epoxyprogesterone inhibits the reaction [Metribolone results in increased activity of AR protein] (PMID 18324785)
